ANKHD1: innate immunity interactions
Curated in InnateDB. Organism: Homo sapiens.

- ANKHD1 interacts with Eif4e2 (physical association). far western blotting, PMID 15153109; pull down, PMID 15153109
- Complex of 28 interactors (physical association). anti tag coimmunoprecipitation, epithelial cell, embryonic kidney cell line, PMID 21903422
- EIF4E interacts with ANKHD1 (physical association). two hybrid pooling approach, PMID 16189514; affinity chromatography technology, kidney cell line, PMID 12588975; affinity chromatography technology, kidney cell line, PMID 12482586; far western blotting, PMID 15153109; pull down, PMID 15153109; classical fluorescence spectroscopy, PMID 16271312; surface plasmon resonance, PMID 16271312; surface plasmon resonance, PMID 17316564
- ZC3H3 interacts with ANKHD1 (physical association). anti bait coimmunoprecipitation, epithelial cell, embryonic kidney cell line, PMID 26186194